Pathway figure: Wnt signaling pathway associated with FZDs
Paper: Expression and prognostic impact of FZDs in pancreatic adenocarcinoma. Yang Li, et al. BMC Gastroenterol. 2021;21:79. PMC7901191, F9
Candidate Homo sapiens genes, from OCR of the figure and alias matching: LGR6, LGR5, LGR4, RNF43, NLK, ZNRF3, NOTUM, CER1, LRP6, LRP5, CTNNB1, APC, SMAD4, SMAD3, SOST, BAMBI, SKP1, CUL1, RBX1, SIAH1, RHOA, DAAM1, ROCK2, INVS, RYK
Candidate Mus musculus genes, from OCR of the figure and alias matching: Lgr6, Lgr5, Lgr4, Rnf43, Nlk, Znrf3, Myc, Notum, tp, Lrp6, Lrp5, Ctnnb1, Apc, Smad4, Smad3, Sost, Bambi, Skp1, Cul1, Rbx1, pcp, Rhoa, Daam1, Rock2, Wnt11, Invs, Ryk, pc, pk
